A human gene variant entry

Variations:
  mutations; OmimVar: 238330

Networks:
  Glycine, serine and arginine metabolism (nt06033)

Diseases:
  Multiple mitochondrial dysfunctions syndrome (H01894)

This variant is GCSH deficiency.
KEGG variant 2653v1, Homo sapiens
Type: Loss of function
Gene: GCSH  glycine cleavage system H protein, mitochondrial precursor

References:
  Koyata H and Hiraga K. The glycine cleavage system: structure of a cDNA encoding human H-protein, and partial characterization of its gene in patients with hyperglycinemias. Am J Hum Genet 48:351-61 (1991) PMID:1671321
